3-hydroxypropanoate cycle (MetaCyc pathway; reactions matched in BKMS-react)

- acetyl-CoA carboxylase (EC 6.4.1.2) [Homo sapiens ACACA, ACACB; Mus musculus Acaca, Acacb; Saccharomyces cerevisiae S288C ACC1, HFA1; Arabidopsis thaliana ACC1, ACC2]; propionyl-CoA carboxylase (EC 6.4.1.3) [Homo sapiens PCCA, PCCB; Mus musculus Pcca, Pccb; Bacillus subtilis subsp. subtilis str. 168 yqjD]: ATP + propanoyl-CoA + HCO3- + H+ = ADP + phosphate + (S)-methylmalonyl-CoA
   note: possibly two-step reaction (similar to R00742 or R04385+R04386); natural substrates
   ids: KEGG R01859; MetaCyc PROPIONYL-COA-CARBOXY-RXN; SABIO-RK 1929; BRENDA BR155
-  (EC 1.3.1); acrylyl-CoA reductase (NADPH) (EC 1.3.1.84) [Escherichia coli K-12 acuI]; acrylyl-CoA reductase (NADH) (EC 1.3.1.95): propanoyl-CoA + NADP+ = acryloyl-CoA + NADPH + H+
   note: natural substrates
   ids: KEGG R00919; MetaCyc RXN-9087; SABIO-RK 1239; BRENDA BR49115
- methylmalonyl-CoA epimerase (EC 5.1.99.1) [Homo sapiens MCEE; Mus musculus Mcee]: (R)-methylmalonyl-CoA = (S)-methylmalonyl-CoA
   note: natural substrates
   ids: KEGG R02765; MetaCyc METHYLMALONYL-COA-EPIM-RXN; SABIO-RK 2642; BRENDA BR204,BS970
- methylmalonyl-CoA mutase (EC 5.4.99.2) [Homo sapiens MMUT; Mus musculus Mmut; Escherichia coli K-12 scpA]; ethylmalonyl-CoA mutase (EC 5.4.99.63); 2-hydroxyisobutanoyl-CoA mutase (EC 5.4.99.64): (R)-methylmalonyl-CoA = succinyl-CoA
   note: natural substrates
   ids: KEGG R00833; MetaCyc METHYLMALONYL-COA-MUT-RXN; SABIO-RK 10453,1174; BRENDA BR249,BS380077,BS390473
- carbonic anhydrase (EC 4.2.1.1) [Homo sapiens CA12, CA13, CA14, CA1, CA2, CA3, CA4, CA5A, CA5B, CA6, CA7, CA9; Mus musculus Ca12, Ca13, Ca14, Ca15, Ca1, Ca2, Ca3, Ca4, Ca5a, Ca5b, Ca6, Ca7; Saccharomyces cerevisiae S288C NCE103; Escherichia coli K-12 can, cynT; Arabidopsis thaliana ACA1, ACA2, ACA3, ACA4, ACA5, ACA6, ACA7, ACA8, BCA1, BCA2, BCA3, BCA4; Bacillus subtilis subsp. subtilis str. 168 ytiB, yvdA]; monodehydroascorbate reductase (NADH) (EC 1.6.5.4) [Arabidopsis thaliana MDAR1, MDAR2, MDAR3, MDAR4, MDAR5]: H2CO3 = CO2 + H2O
   note: A zinc protein.; natural substrates
   ids: KEGG R00132; MetaCyc RXN0-5224; SABIO-RK 703; BRENDA BR3383
- malonyl-CoA reductase (malonate semialdehyde-forming) (EC 1.2.1.75);  (EC 1.1.1); alcohol dehydrogenase (NADP+) (EC 1.1.1.2) [Homo sapiens AKR1A1, AKR7A3; Mus musculus Akr1a1; Saccharomyces cerevisiae S288C ADH6, ADH7, YPR1; Escherichia coli K-12 ahr, dkgA, dkgB, gpr, yahK, yeaE, yqhD]; serine 3-dehydrogenase (NADP+) (EC 1.1.1.276) [Escherichia coli K-12 ydfG]; 3-hydroxypropionate dehydrogenase (NADP+) (EC 1.1.1.298) [Escherichia coli K-12 rutE, ydfG]: 3-hydroxypropanoate + NADP+ = malonate semialdehyde + NADPH + H+
   note: natural substrates
   ids: KEGG R09289; MetaCyc RXN-8974; SABIO-RK 12224; BRENDA BR49111
- propionate-CoA ligase (EC 6.2.1.17) [Homo sapiens ACSS1, ACSS2, ACSM3, ACSS3; Mus musculus Acss1, Acss2, Acsm3, Acss3; Escherichia coli K-12 prpE]; 3-hydroxypropionyl-CoA synthase (EC 6.2.1.36); 4-hydroxybutyrate-CoA ligase (AMP-forming) (EC 6.2.1.40): 3-hydroxypropanoate + ATP + CoA = 3-hydroxypropanoyl-CoA + AMP + diphosphate
   note: 3-hydroxypropionyl-CoA synthetase; natural substrates
   ids: KEGG R09286; MetaCyc RXN-9086; BRENDA BR49558
- succinyl-CoA:acetate CoA-transferase (EC 2.8.3.18); succinyl-CoA-L-malate CoA-transferase (EC 2.8.3.22): succinyl-CoA + (S)-malate = succinate + (S)-malyl-CoA
   note: natural substrates
   ids: KEGG R00406; MetaCyc RXN-8964; BRENDA BR50973
- biotin carboxylase (EC 6.3.4.14) [Saccharomyces cerevisiae S288C ACC1, HFA1; Escherichia coli K-12 accC; Arabidopsis thaliana ACC1, ACC2, CAC2; Bacillus subtilis subsp. subtilis str. 168 accC1, accC2]: [biotin carboxyl-carrier-protein dimer]-N6-biotinyl-L-lysine + hydrogencarbonate + ATP = phosphate + [carboxyl-carrier protein dimer]-N6-carboxybiotinyl-L-lysine + ADP + H+
   note: natural substrates, protein
   ids: MetaCyc BIOTIN-CARBOXYL-RXN
- malonate-semialdehyde dehydrogenase (acetylating) (EC 1.2.1.18); malonyl-CoA reductase (malonate semialdehyde-forming) (EC 1.2.1.75): malonate semialdehyde + CoA + NADP+ = malonyl-CoA + NADPH + H+
   note: natural substrates
   ids: KEGG R00740; MetaCyc RXN-8963; BRENDA BR49113
-  (EC 4.2.1); 3-hydroxypropionyl-CoA dehydratase (EC 4.2.1.116); enoyl-CoA hydratase (EC 4.2.1.17) [Homo sapiens HADHA, ECHS1, EHHADH; Mus musculus Hadha, Echs1, Ehhadh; Escherichia coli K-12 fadB, fadJ, paaF; Arabidopsis thaliana AIM1, ECHIA, At4g16800, MFP2; Bacillus subtilis subsp. subtilis str. 168 fadB]: 3-hydroxypropanoyl-CoA = acryloyl-CoA + H2O
   note: natural substrates
   ids: KEGG R03045; MetaCyc RXN-6383; SABIO-RK 2892; BRENDA BR49125
- malyl-CoA lyase (EC 4.1.3.24): (S)-malyl-CoA = acetyl-CoA + glyoxylate
   note: natural substrates
   ids: KEGG R00473; MetaCyc MALYL-COA-LYASE-RXN; SABIO-RK 905; BRENDA BR3371,BS444081
- acetyl-CoA carboxytransferase (EC 2.1.3.15) [Escherichia coli K-12 accA, accD; Arabidopsis thaliana CAC3, accD; Bacillus subtilis subsp. subtilis str. 168 accA, accD]: acetyl-CoA + [carboxyl-carrier protein dimer]-N6-carboxybiotinyl-L-lysine = malonyl-CoA + [biotin carboxyl-carrier-protein dimer]-N6-biotinyl-L-lysine
   note: natural substrates, protein
   ids: MetaCyc RXN0-5055
Gene names in square brackets are Swiss-Prot proteins with that EC number.